Module: Benzoate degradation, benzoate => catechol / methylbenzoate => methylcatechol
KEGG module M00551
Class: Pathway modules > Xenobiotics biodegradation > Aromatics degradation

## Reaction steps
(1) Benzoate => (1R,6S)-1,6-Dihydroxycyclohexa-2,4-diene-1-carboxylate. Benzoate + NADH + H+ + Oxygen <=> (1R,6S)-1,6-Dihydroxycyclohexa-2,4-diene-1-carboxylate + NAD+ (R05621, EC 1.14.12.10); catalysed by benzoate/toluate 1,2-dioxygenase subunit alpha (benA-xylX, K05549), benzoate/toluate 1,2-dioxygenase subunit beta (benB-xylY, K05550), benzoate/toluate 1,2-dioxygenase reductase component (benC-xylZ, K05784).
(2) (1R,6S)-1,6-Dihydroxycyclohexa-2,4-diene-1-carboxylate => Catechol. (1R,6S)-1,6-Dihydroxycyclohexa-2,4-diene-1-carboxylate + NAD+ <=> Catechol + NADH + CO2 + H+ (R00813, EC 1.3.1.25); catalysed by dihydroxycyclohexadiene carboxylate dehydrogenase (benD-xylL, K05783).
(3) New starting compound: Toluate => cis-1,2-Dihydroxy-4-methylcyclohexa-3,5-diene-1-carboxylate. Toluate + Oxygen + NADH + H+ <=> cis-1,2-Dihydroxy-4-methylcyclohexa-3,5-diene-1-carboxylate + NAD+ (R05290, EC 1.14.12.-); catalysed by benzoate/toluate 1,2-dioxygenase subunit alpha (benA-xylX, K05549), benzoate/toluate 1,2-dioxygenase subunit beta (benB-xylY, K05550), benzoate/toluate 1,2-dioxygenase reductase component (benC-xylZ, K05784).
(4) cis-1,2-Dihydroxy-4-methylcyclohexa-3,5-diene-1-carboxylate => 4-Methylcatechol. cis-1,2-Dihydroxy-4-methylcyclohexa-3,5-diene-1-carboxylate + NAD+ <=> 4-Methylcatechol + CO2 + NADH + H+ (R05292, EC 1.3.1.67); catalysed by dihydroxycyclohexadiene carboxylate dehydrogenase (benD-xylL, K05783).
(5) New starting compound: o-Toluate => 1,2-Dihydroxy-6-methylcyclohexa-3,5-dienecarboxylate. o-Toluate + Oxygen + NADH + H+ <=> 1,2-Dihydroxy-6-methylcyclohexa-3,5-dienecarboxylate + NAD+ (R05428, EC 1.14.12.-); catalysed by benzoate/toluate 1,2-dioxygenase subunit alpha (benA-xylX, K05549), benzoate/toluate 1,2-dioxygenase subunit beta (benB-xylY, K05550), benzoate/toluate 1,2-dioxygenase reductase component (benC-xylZ, K05784).
(6) 1,2-Dihydroxy-6-methylcyclohexa-3,5-dienecarboxylate => 2,3-Dihydroxytoluene. 1,2-Dihydroxy-6-methylcyclohexa-3,5-dienecarboxylate + NAD+ <=> 2,3-Dihydroxytoluene + NADH + CO2 + H+ (R05314, EC 1.3.1.68); catalysed by dihydroxycyclohexadiene carboxylate dehydrogenase (benD-xylL, K05783).
(7) New starting compound: m-Methylbenzoate => 1,6-Dihydroxy-5-methylcyclohexa-2,4-dienecarboxylate. m-Methylbenzoate + NADH + Oxygen + H+ <=> 1,6-Dihydroxy-5-methylcyclohexa-2,4-dienecarboxylate + NAD+ (R05665, EC 1.14.12.-); catalysed by benzoate/toluate 1,2-dioxygenase subunit alpha (benA-xylX, K05549), benzoate/toluate 1,2-dioxygenase subunit beta (benB-xylY, K05550), benzoate/toluate 1,2-dioxygenase reductase component (benC-xylZ, K05784).
(8) 1,6-Dihydroxy-5-methylcyclohexa-2,4-dienecarboxylate => 2,3-Dihydroxytoluene. 1,6-Dihydroxy-5-methylcyclohexa-2,4-dienecarboxylate + NAD+ <=> 2,3-Dihydroxytoluene + CO2 + NADH + H+ (R05309, EC 1.3.1.-); catalysed by dihydroxycyclohexadiene carboxylate dehydrogenase (benD-xylL, K05783).

## Required orthologs, block by block
(1) complex of benzoate/toluate 1,2-dioxygenase subunit alpha (benA-xylX, K05549) + benzoate/toluate 1,2-dioxygenase subunit beta (benB-xylY, K05550) + benzoate/toluate 1,2-dioxygenase reductase component (benC-xylZ, K05784)
(2) dihydroxycyclohexadiene carboxylate dehydrogenase (benD-xylL, K05783)

## Logical definition
K05549+K05550+K05784 K05783

## Organisms with the complete set
- 705 genomes: Bacteria 703, Other 2
- Including Escherichia fergusonii, Klebsiella pneumoniae subsp. pneumoniae MGH 78578 (serotype K52), Klebsiella pneumoniae subsp. pneumoniae NTUH-K2044 (serotype K1), Klebsiella pneumoniae subsp. pneumoniae HS11286, Klebsiella pneumoniae subsp. pneumoniae 1084 (serotype K1), Klebsiella pneumoniae subsp. pneumoniae KPNIH24

## Pathways
- Benzoate degradation (map00362)
- Xylene degradation (map00622)
- Metabolic pathways (map01100)
- Microbial metabolism in diverse environments (map01120)
- Degradation of aromatic compounds (map01220)

## Reaction modules
- RM005  Dihydroxylation of aromatic ring, type 1a (dioxygenase and decarboxylating dehydrogenase reactions)
